Transport systems of one family in the Transporter Classification Database (Recognized transporters of unknown biochemical mechanism).

Substrates: protein

Substrates: protein

Name of this entry: The AAA-ATPase, Bcs1 (Bcs1) Family (TC 9.A.62).